Type: synthetic organic, approved drug

Targets:
- EP2 receptor [PTGER2] (agonist, full agonist; pKi 5.0; human; PMID 10634944)
- EP3 receptor [PTGER3] (agonist, full agonist; pKi 6.5; human; EP3-III isoform; PMID 10634944)
- EP4 receptor [PTGER4] (agonist, full agonist; pKi 5.3; human; PMID 10634944)

Ligand: misoprostol (methyl ester)